A KEGG ortholog group

[Functional classification]
- KEGG Orthology (KO) > Brite Hierarchies > Protein families: signaling and cellular processes > Cilium and associated proteins
- Cilium and associated proteins > Motile cilia and associated proteins > Other motile cilia associated proteins

The ortholog described above: basal body-orientation factor 1
KEGG ortholog K25473
Symbol: BBOF1

[Genes in model organisms]
- Homo sapiens (human): BBOF1
- Mus musculus (house mouse): Bbof1
- Rattus norvegicus (rat): Bbof1
- Danio rerio (zebrafish): bbof1a

[References]
- Chien YH et al. Bbof1 is required to maintain cilia orientation. Development 140:3468-77 (2013) PMID:23900544
